MNXR207205: reaction in the MetaNetX namespace

Reaction: L-alanine [side 1] + L-citrulline [side 2] = L-alanine [side 2] + L-citrulline [side 1]
Mass and charge balanced. Transport between compartments.
Compounds:
- L-alanine (MNXM1105732; chebi:57972), C3H7NO2, charge 0, SMILES C[C@H]([NH3+])C(=O)[O-]
- L-citrulline (MNXM1582139; vmhM:citr_L), C6H13N3O3, charge 0, SMILES NC(=O)NCCC[C@H]([NH3+])C(=O)[O-]

The same reaction in each source database:
- VMH r2057: L-alanine [cytosol] + L-citrulline [extracellular] => L-alanine [extracellular] + L-citrulline [cytosol]
